Causal activity model. Organism: Danio rerio.

1. activity of cyp19a1b [PMID 31692872]
   is causally upstream of or within heart development [PMID 31692872]

Gene products: cyp19a1b

Model: enabled by cyp19a1b Drer